COPB2: pathway-derived functional interactions
Reactome functional interaction network. Organism: Homo sapiens.

- COPB2 is functionally linked, without direction, to [same complex, shared input] ACTR10, ACTR1A, ANK1, ANK2, ANK3, ARF4, ARFGAP1, ARFGAP2, ARFGAP3, BET1, BET1L, BNIP1, CAPZA1, CAPZA2, CAPZA3, CAPZB, CD55, CD59, CENPE, COG1, COG2, COG3, COG4, COG5, COG6, COG7, COG8, DCTN1, DCTN2, DCTN3, DCTN4, DCTN5, DCTN6, DYNC1H1, DYNC1I1, DYNC1I2, DYNC1LI1, DYNC1LI2, DYNLL1, DYNLL2, FOLR1, GBF1, GOLGA2, GOLGB1, GORASP1, GOSR1, GOSR2, INS, KDELR1, KDELR2, KDELR3, KIF11, KIF15, KIF18A, KIF22, KIF23, KIF26A, KIF2A, KIF2B, KIF2C, KIF3A, KIF3B, KIF3C, KIF4A, KIF4B, KIF5A, KIFAP3, KLC1, KLC2, NBAS, RAB1B, RACGAP1, RINT1, SEC22B, SPTA1, SPTAN1, SPTB, SPTBN1, SPTBN2, SPTBN4, SPTBN5, STX18, STX5, SURF4, TMED10, TMED2, TMED3, TMED7, TMED9, TMEM115, USE1, USO1, YKT6, ZW10.
- COPB2 is functionally linked, without direction, to [same complex] ARCN1, COPA, COPB1, COPE, COPG1, COPG2, COPZ1, COPZ2.